An enzyme class
Reactions measured:
- S-Adenosyl-L-methionine + Magnesium protoporphyrin <-> S-Adenosyl-L-homocysteine + Magnesium protoporphyrin monomethyl ester

EC 2.1.1.11, magnesium protoporphyrin IX methyltransferase (SABIO-RK enzyme)
Other names: S-adenosyl-L-methionine:magnesium-protoporphyrin-IX O-methyltransferase
Class: Transferases > Transferring one-carbon groups > Methyltransferases